ZNF185 (Homo sapiens): relations recorded in Comparative Toxicogenomics Database
Gene-to-gene relations here were derived automatically, often by joining two papers through a shared chemical. They need not mean that one gene acts on the other.

ZNF185 has its expression controlled by PPARA [PMID 19710929]; PPARG [PMID 16197558].
ZNF185 has its state changed by AQP7 [PMID 11972053, 32406909]; AQP9 [PMID 11972053, 19341753, 32406909]; AS3MT [PMID 28537708, 32406909]; CTSL [PMID 23968587, 32406909]; GSTO1 [PMID 16930657, 32406909]; OGA; PNP [PMID 12928150, 19248796, 32406909]; SLCO1B1 [PMID 16479312, 32406909].
ZNF185 is affected by 17beta-estradiol [PMID 14699072, 31614463]; 2,2',4,4'-Tetrabromodiphenyl ether [PMID 31675489]; 2,3,7,8-tetrachlorodibenzodioxine [PMID 20106945, 21632981]; 3,3',5,5'-tetrabromobisphenol A [PMID 31675489]; Aflatoxin B2 alpha [PMID 30157460]; CGP 52608 [PMID 28238834]; FR900359 [PMID 37730182]; S-(1,2-dichlorovinyl)-L-cysteine [PMID 35811015]; acrolein [PMID 32699268, 32845096]; afimoxifene [PMID 16849584]; aflatoxin B1 [PMID 30157460]; alpha-pinene [PMID 32699268]; arsenite(3-) [PMID 32406909]; belinostat [PMID 27188386]; benzo[a]pyrene [PMID 27901495, 32717239]; bisphenol A [PMID 31675489]; cadmium atom [PMID 35301059]; calcitriol [PMID 16002434, 26485663]; ciglitazone [PMID 16197558]; cisplatin [PMID 27392435]; cobalt dichloride [PMID 19376846]; copper(II) oxide [PMID 22077320]; coumarin [PMID 35688186]; decabromodiphenyl ether [PMID 31675489]; enzyme inhibitor [PMID 23301498].
ZNF185 is affected by ethanol [PMID 28986285]; isobutanol [PMID 29432896]; ozone [PMID 32699268, 32845096]; pirinixic acid [PMID 19710929]; potassium chromate [PMID 22714537]; sodium arsenite [PMID 28713220]; sodium dodecyl sulfate [PMID 31734321]; sunitinib [PMID 31533062]; valproic acid [PMID 25979313, 29154799]; volatile organic compound [PMID 32699268].
ZNF185 is in a complex with G3BP1; RORA.